One subsystem of iCstr1115FB23 (BioModels MODEL2304270002), a genome-scale metabolic model of Corynebacterium striatum: 2 reactions and 3 genes.

- NAD+ + Prephenate -> 3-(4-Hydroxyphenyl)pyruvate + CO2 + NADH in the default. Prephenate dehydrogenase (EC 1.3.1.12), encoded by I6I72_RS06395.
- 2-Oxoglutarate + L-Tyrosine <-> 3-(4-Hydroxyphenyl)pyruvate + L-Glutamate in the default. Tyrosine transaminase (EC 2.6.1.1, 2.6.1.5, 2.6.1.57, 2.6.1.9), encoded by I6I72_RS08750 or pdxR.

Subsystem: Novobiocin biosynthesis